Organism: Homo sapiens

Regulation collected from pathway and interaction resources:
Transcription factors without a cited paper, each regulates transcription of [this gene product]: STAT1 [KEGG, PAZAR, DoRothEA confidence A]

Intercellular roles and location: intracellular

Target: ZNF157
Identifier: P51786
Protein name: Zinc finger protein 157